Mir92-1: innate immunity interactions
Curated in InnateDB. Organism: Mus musculus.

- Casp1 interacts with Mir92-1 (transcriptional regulation; Mir92-1 rna, Casp1 rna). enzymatic study, fibroblast, embryonic fibroblast cell line, PMID 23355465
- Il1r1 interacts with Mir92-1 (transcriptional regulation; Mir92-1 rna, Il1r1 rna). enzymatic study, fibroblast, embryonic fibroblast cell line, PMID 23355465
- Map2k4 interacts with Mir92-1 (transcriptional regulation; Mir92-1 rna, Map2k4 rna). enzymatic study, epithelial cell, embryonic kidney cell line, PMID 23355465